ylbH to ylbI operon
Bacillus subtilis 168, SubtiWiki

Genes in order:
1. ylbH (BSU_15010): unknown
2. ylbI
